# CDP-ribitol ribitolphosphotransferase / teichoic acid ribitol-phosphate polymerase
KEGG ortholog K18704
Symbol: tarL
EC: 2.7.8.14, 2.7.8.47

Reactions catalysed:
  n CDP-ribitol + 4-O-[1-D-Ribitylphospho-(2R)-1-glycerophospho]-N-acetyl-beta-D-mannosaminyl-(1->4)-N-acetyl-alpha-D-glucosaminyl-diphospho-ditrans,octacis-undecaprenol <=> n CMP + 4-O-[(1-D-Ribitylphospho)n-(1-D-ribitylphospho)-(2R)-1-glycerophospho]-N-acetyl-beta-D-mannosaminyl-(1->4)-N-acetyl-alpha-D-glucosaminyl-diphospho-ditrans,octacis-undecaprenol (R11614)
  4-O-Di[(2R)-1-glycerophospho]-N-acetyl-beta-D-mannosaminyl-(1->4)-N-acetyl-alpha-D-glucosaminyl-diphospho-ditrans,octacis-undecaprenol + n CDP-ribitol <=> 4-O-(D-Ribitylphospho)n-di[(2R)-1-glycerophospho]-N-acetyl-beta-D-mannosaminyl-(1->4)-N-acetyl-alpha-D-glucosaminyl-diphospho-ditrans,octacis-undecaprenol + n CMP (R11621)
  n CDP-ribitol + Und-PP-GlcNAc-ManNAc-GroP-RboP <=> n CMP + PolyRboP-WTA (R12865)
  n CDP-ribitol + G13172 <=> n CMP + G13173 (R12869)

Pathways:
  Teichoic acid biosynthesis (map00552)

Functional classification:
  Enzymes > 2. Transferases > 2.7  Transferring phosphorus-containing groups > 2.7.8  Transferases for other substituted phosphate groups > 2.7.8.14  CDP-ribitol ribitolphosphotransferase
  Enzymes > 2. Transferases > 2.7  Transferring phosphorus-containing groups > 2.7.8  Transferases for other substituted phosphate groups > 2.7.8.47  teichoic acid ribitol-phosphate polymerase

Cross-references:
  COG: COG1887
  GO: 0047356

References:
  Lazarevic V et al. Comparison of ribitol and glycerol teichoic acid genes in Bacillus subtilis W23 and 168: identical function, similar divergent organization, but different regulation. Microbiology 148:815-24 (2002) PMID:11882717 [EC:2.7.8.47]
  Brown S et al. Staphylococcus aureus and Bacillus subtilis W23 make polyribitol wall teichoic acids using different enzymatic pathways. Chem Biol 17:1101-10 (2010) PMID:21035733 [ec:2.7.8.47]
  Brown S et al. A revised pathway proposed for Staphylococcus aureus wall teichoic acid biosynthesis based on in vitro reconstitution of the intracellular steps. Chem Biol 15:12-21 (2008) PMID:18215769 [EC:2.7.8.14]
